Receptor: TMEM123
Organism: Homo sapiens
Protein name: Porimin

Ligands in cell-cell communication lists:
LRRN2 (Leucine-rich repeat neuronal protein 2): listed by Cellinker (via LIANA), NicheNet v2